Plant carotenoids: recent advances and future perspectives
Plant carotenoids: recent advances and future perspectives. Tianhu Sun, et al. Mol Hortic. 2022;2:3. PMC10515021, F1

A schematic diagram of plant carotenoid metabolic pathway in plastids. Carotenoid biosynthesis utilizes the plastidial MEP pathway to supply the C5 precursor metabolites IPP and DMAPP. The first committed step in the carotenoid biosynthetic pathway involves the condensation of two C20 GGPPs into C40 carotenoid phytoene catalyzed by PSY, a major rate-limiting enzyme for carotenoid biosynthesis. Carotenoid degradation involves specific enzymatic oxidative cleavages by CCDs and NCEDs, nonspecific enzymes, and non-enzymatic oxidation to produce diverse apocarotenoids including phytohormones ABA and strigolactones. Phytohormones are highlighted with blue color. Various plastids provide different storage capacity to accumulate very little of carotenoids in etioplasts to massive amounts of carotenoids in chromoplasts. OR is the only known bona fide regulator of chromoplast biogenesis. MEP, methylerythritol 4-phosphate; GA3P, glyceraldehyde 3-phosphate; IPP, isopentenyl diphosphate; DMAPP, dimethylallyl diphosphate; GGPP, geranylgeranyl diphosphate; DXS, 1-deoxy-D-xylulose 5-phosphate synthase; GGPPS, GGPP synthase; PSY, phytoene synthase; PDS, phytoene desaturase; Z-ISO, ζ-carotene isomerase; ZDS, ζ-carotene desaturase; CrtISO, carotenoid isomerase; CrtI, bacterial phytoene desaturase; LCYE, lycopene ε-cyclase; LCYB, lycopene β-cyclase; BCH, β-carotene hydroxylase; CYP97A, cytochrome P450 carotene β-hydroxylase; CYP97C, cytochrome P450 carotene ε-hydroxylase; ZEP, zeaxanthin epoxidase; VDE, violaxanthin de-epoxidase; NXS, neoxanthin synthase; CCD, carotenoid cleavage dioxygenase; NCED, 9-cis-epoxycarotenoid dioxygenase; ZAS, zaxinone synthase; ABA, abscisic acid; OR, ORANGE protein
